ModelSEED biochemistry: compounds

12-ethyl-8-isobutylbacteriochlorophyll d (cpd33506): formula C51H64MgN4O4, charge 0, mass 820.388; SMILES CCc1c2c3[n]4c1=CC1=[N]5->[Mg]46<-[N]4=C(C=3CC2=O)[C@@H](CCC(=O)OC/C=C(\C)CC/C=C(\C)CCC=C(C)C)[C@H](C)C4=Cc2c(C)c(C(C)O)c([n]26)C=C5C(C)=C1CC(C)C; MetaCyc CPD-18853; reaction: H+ + Farnesyldiphosphate + 12-ethyl-8-isobutylbacteriochlorophyllide d <=> PPi + 12-ethyl-8-isobutylbacteriochlorophyll d (rxn45841)
5,6,7,8-tetrahydro-2-naphthoayl-coenzyme A (cpd33511): formula C32H42N7O17P3S, charge -4, mass 921.702; SMILES CC(C)(COP(=O)([O-])OP(=O)([O-])OC[C@H]1O[C@@H](n2cnc3c(N)ncnc32)[C@H](O)[C@@H]1OP(=O)([O-])[O-])[C@@H](O)C(=O)NCCC(=O)NCCSC(=O)c1ccc2c(c1)CCCC2; InChIKey ZGSOBAQCOUWANJ-YGFBVEKBSA-J; synonyms 5,6,7,8-tetrahydro-2-naphthoyl-CoA; MetaCyc CPD-15897; reaction: Donor-H2 + 5,6-dihydro-2-naphthoyl-CoA <=> Acceptor + 5,6,7,8-tetrahydro-2-naphthoayl-coenzyme A (rxn45924)
(3Z)-oct-3-enoyl-CoA (cpd33512): formula C29H44N7O17P3S, charge -4, mass 887.685; SMILES CCCC/C=C\CC(=O)SCCNC(=O)CCNC(=O)[C@H](O)C(C)(C)COP(=O)([O-])OP(=O)([O-])OC[C@H]1O[C@@H](n2cnc3c(N)ncnc32)[C@H](O)[C@@H]1OP(=O)([O-])[O-]; InChIKey CSCVMTFVEARIET-IJKSGAABSA-J; synonyms (3Z)-octenoyl-CoA; (3Z)-octenoyl-CoA(4-); (3Z)-octenoyl-coenzyme A(4-); (Z)-oct-3-enoyl-CoA(4-); (Z)-oct-3-enoyl-coenzyme A(4-); 3-cis-octenoyl coenzyme A; 3-cis-octenoyl-CoA; cis-3-octenoyl-coenzyme A(4-); MetaCyc CPD-14729; ChEBI 85640; reaction: (3Z)-oct-3-enoyl-CoA <=> (2E)-Octenoyl-CoA (rxn43163)
(4Z)-hexadec-4-enoate (cpd33513): formula C16H29O2, charge -1, mass 253.404; SMILES CCCCCCCCCCC/C=C\CCC(=O)[O-]; InChIKey OXGMPGKZDZPDIF-SEYXRHQNSA-M; synonyms (4Z)-hexadec-4-enoic acid; (4Z)-hexadecenoate; (4Z)-hexadecenoic acid; cis-4-hexadecenoate; cis-4-hexadecenoic acid; MetaCyc CPD-17473
(9Z)-nonadec-9-ene (cpd33514): formula C19H38, charge 0, mass 266.509; SMILES CCCCCCCC/C=C\CCCCCCCCC; InChIKey UTPZTNSPDTWUBY-ZPHPHTNESA-N; MetaCyc CPD-19872; reaction: 4-nonyl-3-octyl-oxetan-2-one => CO2 + (9Z)-nonadec-9-ene (rxn44598)
2-stearoylglycerol (cpd33516): formula C21H42O4, charge 0, mass 358.56; SMILES CCCCCCCCCCCCCCCCCC(=O)OC(CO)CO; InChIKey YQEMORVAKMFKLG-UHFFFAOYSA-N; synonyms 1,3-dihydroxypropan-2-yl octadecanoate; 1,3-dihydroxypropan-2-yl stearate; 2-octadecanoylglycerol; 2-octadecanoyloxy-propane-1,3-diol; 2-stearoyloxy-propane-1,3-diol; MG (0:0/18:0/0:0); glycerine monostearate; glycerol monostearate; MetaCyc CPD-20993; ChEBI 75456; reaction: H2O + 1-(9Z-octadecenoyl)-2-octadecanoyl-sn-glycerol => H+ + Oleate + 2-stearoylglycerol (rxn50826)
ethyl palmitate (cpd33519): formula C18H36O2, charge 0, mass 284.481; SMILES CCCCCCCCCCCCCCCC(=O)OCC; InChIKey XIRNKXNNONJFQO-UHFFFAOYSA-N; synonyms Ethyl cetylate; Palmitic acid ethyl ester; WE(2:0/16:0); ethyl hexadecanoate; MetaCyc CPD-19848; ChEBI 84932; reaction: H2O + ethyl palmitate => H+ + Palmitate + Ethanol (rxn52896)
(1S)-1,4-anhydro-1-(2,4-dioxo-3,4-dihydro-2H-1,3-oxazin-5-yl)-D-ribitol (cpd33520): formula C9H10NO7, charge -1, mass 245.188; SMILES O=c1[n-]c(=O)c([C@@H]2O[C@H](CO)[C@@H](O)[C@H]2O)co1; InChIKey REFHNSOTFKKRAI-GBNDHIKLSA-M; synonyms 5-[(2S,3R,4S,5R)-3,4-dihydroxy-5-(hydroxymethyl)oxolan-2-yl]-3H-1,3-oxazine-2,4-dione; minimycin; MetaCyc CPD-19917
pravastatin lactone (cpd33522): formula C23H34O6, charge 0, mass 406.518; SMILES CC[C@H](C)C(=O)O[C@H]1C[C@@H](O)C=C2C=C[C@H](C)[C@H](CCC3C[C@@H](O)CC(=O)O3)[C@H]21; InChIKey OQARDMYXSOFTLN-FBXFSUNKSA-N; MetaCyc CPD-16944; reaction: H2O + pravastatin lactone => H+ + pravastatin acid (rxn47439)
1,5-dibromo-2-(2,4-dibromophenoxy)-3-methoxybenzene (cpd33523): formula C13H8Br4O2, charge 0, mass 515.821; SMILES COc1cc(Br)cc(Br)c1Oc1ccc(Br)cc1Br; InChIKey ASWWOOJPWUMGBW-UHFFFAOYSA-N; synonyms 2'-MeO-BDE-47; 6MeO-BDE47; MetaCyc CPD-20556; reaction: S-Adenosyl-L-methionine + 3,5-dibromo-2-(2,4-dibromophenoxy)phenol <=> S-Adenosyl-homocysteine + H+ + 1,5-dibromo-2-(2,4-dibromophenoxy)-3-methoxybenzene (rxn44461)
delta-anaerubin (cpd33524): formula C35H39N4O4, charge -1, mass 578.71; SMILES C=CC1=[NH+]/C(=C/c2[nH]c(/C=C3/NC(Cc4[nH]cc(C=C)c4C)C(C)=C3CCC(=O)[O-])c(CCC(=O)[O-])c2C)C(C=C)=C1C; InChIKey JWRJODNBRXZWSO-LCTMICICSA-M; MetaCyc CPD-19798; reaction: NADP + delta-anaerubin <=> NADPH + H+ + (4Z,10Z,14E)-8,12-bis(2-carboxyethyl)-3,7,13,18-tetramethyl-1,2,17-trivinyl-23,24-dihydrobilin (rxn44118)
2-amino-2-methyl-1-propanol (cpd33525): formula C4H12NO, charge 1, mass 90.145; SMILES CC(C)([NH3+])CO; InChIKey CBTVGIZVANVGBH-UHFFFAOYSA-O; MetaCyc CPD-20412
olivoretin D (cpd33526): formula C28H41N3O2, charge 0, mass 451.651; SMILES C=C[C@@]1(C)CC[C@](C)(C(C)C)c2cc3c4c(c[nH]c4c21)C[C@@H](CO)NC(=O)[C@H](C(C)C)N3C; InChIKey PEYTUVXFLCCGCC-YGHSORLUSA-N; synonyms teleocidin B-4; MetaCyc CPD-18339
tetrocarcin A (cpd33528): formula C67H95N2O24, charge -1, mass 1313.494; SMILES COC(=O)N[C@H]1[C@@H](C)O[C@@H](O[C@H]2C/C=C(/C)[C@@H]3C=C[C@@H]4[C@@H](O[C@H]5C[C@@H](O[C@H]6CC[C@@H](O[C@H]7C[C@@H](O)[C@@H](O[C@H]8CC[C@@H](O)[C@H](C)O8)[C@H](C)O7)[C@H](C)O6)[C@@H](OC(C)=O)[C@H](C)O5)[C@@H](C)C[C@H](C)[C@H]4[C@]3(C)C(=O)C3=C([O-])OC4(C=C(C=O)C[C@H](O)[C@H]4/C=C/2C)C3=O)C[C@]1(C)[N+](=O)[O-]; InChIKey KAJYHKRSEVHEGX-HCQSHQBASA-M; MetaCyc CPD-17823
butanoyl-pyrrothine (cpd33532): formula C10H12N2O2S2, charge 0, mass 256.337; SMILES CCCC(=O)Nc1c2sscc-2n(C)c1=O; InChIKey QIJIZYBAHPRLHJ-UHFFFAOYSA-N; MetaCyc CPD-17936
FR-008-VI (cpd33533): formula C59H84N2O17, charge 0, mass 1093.316; SMILES CC1C=CC=CC=CC=CC=CC=CC=CC(OC2O[C@H](C)[C@@H](O)[C@H]([NH3+])[C@@H]2O)CC2OC(O)(CCCC(O)CCCC(=O)CC(O)CC(=O)CC(=O)OC1C(C)CC(C)C(O)CC(=O)c1ccc(N)cc1)CC(O)C2C(=O)[O-]; InChIKey BLAWZADIXIZGSS-JSPLIQRGSA-N; synonyms candicidin VI; MetaCyc CPD-17191
6DNM-NH3 (cpd33535): formula C18H20N3O3, charge 1, mass 326.374; SMILES Cc1cc(=O)n(C)c2c3c4c(cc12)c(C)cc(=O)n4C(C[NH3+])CO3; InChIKey BJHHVEWRGQETER-UHFFFAOYSA-O; MetaCyc CPD-20213
3-bromopropanesulfonate (cpd33543): formula C3H6BrO3S, charge -1, mass 202.043; SMILES O=S(=O)([O-])CCCBr; InChIKey JSAYPSXBCDUDKB-UHFFFAOYSA-M; MetaCyc CPD-19587
(2R,3S,4S,5S)-hexane-1,2,3,4,5-pentol (cpd33544): formula C6H14O5, charge 0, mass 166.174; SMILES C[C@H](O)[C@H](O)[C@@H](O)[C@H](O)CO; InChIKey SKCKOFZKJLZSFA-FSIIMWSLSA-N; synonyms L-fucitol; MetaCyc CPD-19828
selenoneine (cpd33545): formula C9H15N3O2Se, charge 0, mass 276.196; SMILES C[N+](C)(C)[C@@H](Cc1c[nH]c([Se-])[nH+]1)C(=O)[O-]; InChIKey MTIQLELFQVCRSW-ZETCQYMHSA-N; synonyms (2S)-3-(2-selenoxo-2,3-dihydro-1H-imidazol-4-yl)-2-(trimethylazaniumyl)propanoate; 2-selenyl-N(alpha),N(alpha),N(alpha)-trimethyl-L-histidine; selenoergothioneine; selnoneine thione; MetaCyc CPD-17041; ChEBI 79071; reaction: NH3 + Pyruvate + selenoneine => H2O + hercynylselenocysteine (rxn51584)
(10E)-nonadec-10-enoate (cpd33547): formula C19H35O2, charge -1, mass 295.484; SMILES CCCCCCCC/C=C/CCCCCCCCC(=O)[O-]; InChIKey BBOWBNGUEWHNQZ-MDZDMXLPSA-M; synonyms trans-nonadecenoate; MetaCyc CPD-20394
dTDP-2,3,6-trideoxy-3-C-methyl-3-nitro-beta-L-arabino-hexopyranose (cpd33548): formula C17H25N3O15P2, charge -2, mass 573.343; SMILES Cc1cn([C@H]2C[C@H](O)[C@@H](COP(=O)([O-])OP(=O)([O-])O[C@@H]3C[C@](C)([N+](=O)[O-])[C@@H](O)[C@H](C)O3)O2)c(=O)[nH]c1=O; InChIKey HIECTRYZGJFAGV-FMVYZHRWSA-L; MetaCyc CPD-16429
D-threo-dihydrosphingosine (cpd33550): formula C18H40NO2, charge 1, mass 302.519; SMILES CCCCCCCCCCCCCCC[C@@H](O)[C@H]([NH3+])CO; InChIKey OTKJDMGTUTTYMP-QZTJIDSGSA-O; synonyms D-threo-dihydrosphingosine (C18); D-threo-sphinganine; D-threo-sphinganine (C18); MetaCyc CPD-18488
kaempferide 3-O-beta-D-glucopyranosyl-(1->2)-O-[alpha-L-rhamnopyranosyl-(1->6)]-beta-D-glucopyranoside (cpd33551): formula C34H41O20, charge -1, mass 770.694; SMILES COc1ccc(-c2oc3cc([O-])cc(O)c3c(=O)c2O[C@@H]2O[C@H](CO[C@@H]3O[C@@H](C)[C@H](O)[C@@H](O)[C@H]3O)[C@@H](O)[C@H](O)[C@H]2O[C@@H]2O[C@H](CO)[C@@H](O)[C@H](O)[C@H]2O)cc1; InChIKey DYZZIAIGKSRPMS-JYTSTOSVSA-M; synonyms kaempferide 3-O-[beta-D-glucopyranosyl-(1->2)]-[alpha-L-rhamnopyranosyl-(1->6)]-beta-D-glucopyranoside; kaempferide triglycoside; MetaCyc CPD-14960; reaction: UDP-glucose + kaempferide 3-O-beta-D-glucopyranosyl -(1->2)-O-alpha-L-rhamnoside <=> UDP + H+ + kaempferide 3-O-beta-D-glucopyranosyl-(1->2)-O-[alpha-L-rhamnopyranosyl-(1->6)]-beta-D-glucopyranoside (rxn45380)
9,13-epoxylabda-14-ene (cpd33552): formula C20H34O, charge 0, mass 290.488; SMILES C=C[C@]1(C)CO[C@]2(C1)[C@H](C)CC[C@H]1C(C)(C)CCC[C@@]12C; InChIKey QDUWWJFACVTVJN-XIHRTOKZSA-N; synonyms (13R)-9,13-epoxylabd-14-ene; MetaCyc CPD-20437; reaction: (13E)-9xi-hydroxy-8a-labda-13-en-15-yl diphosphate => PPi + 9,13-epoxylabda-14-ene (rxn46445)
sucrose-2-acetyl-3-(2-methyl)butyryl-4-isovaleroyl-3'-laurate (cpd33553): formula C36H62O15, charge 0, mass 734.877; SMILES CCCCCCCCCCCC(=O)O[C@H]1[C@H](O)[C@@H](CO)O[C@@]1(CO)O[C@H]1O[C@H](CO)[C@@H](OC(=O)CC(C)C)[C@H](OC(=O)C(C)CC)[C@H]1OC(C)=O; InChIKey IOLOYIOKSKTZEJ-JBZCSEOXSA-N; synonyms 2-acetyl-3'-dodecanoyl-3-(2-methylbutanoyl)-4-(3-methylbutanoyl)sucrose; 2-acetyl-3'-lauryl-3-(2-methylbutanoyl)-4-(isovaleryl)sucrose; MetaCyc CPD-19123; reaction: Acetyl-CoA + sucrose-3-(2-methyl)butyryl-4-isovaleroyl-3'-laurate <=> CoA + sucrose-2-acetyl-3-(2-methyl)butyryl-4-isovaleroyl-3'-laurate (rxn57098)
(7S)-(E)-hinokiresinol (cpd33554): formula C17H16O2, charge 0, mass 252.312; SMILES C=C[C@@H](/C=C/c1ccc(O)cc1)c1ccc(O)cc1; InChIKey VEAUNWQYYMXIRB-ZRFDWSJLSA-N; synonyms (7S)-trans-hinokiresinol; MetaCyc CPD-17606; reaction: 4-coumaryl-4-coumarate => CO2 + (7S)-(E)-hinokiresinol (rxn45205)
IPC-2 (C24) (cpd33555): formula C48H95NO12P, charge -1, mass 909.252; SMILES CCCCCCCCCCCCCCCCCCCCCCCC(=O)N[C@@H](COP(=O)([O-])O[C@@H]1[C@H](O)[C@H](O)[C@@H](O)[C@H](O)[C@H]1O)[C@H](O)[C@H](O)CCCCCCCCCCCCCC; InChIKey OBGQZGVSCDFIHI-UNBICIHQSA-M; synonyms IPC-B (C24); Ins-1-P-Cer(t18:0/24:0); inositol phosphoceramide B (C24); inositol-P-ceramide B (18:0/24:0); inositol-P-ceramide B (C24); MetaCyc CPD-16377
wybutosine (cpd33556): formula C21H28N6O10, charge 0, mass 493.452; SMILES COC(=O)N[C@H](C(=O)OC)C(O)Cc1c(C)nc2n(C)c3c(ncn3[C@@H]3O[C@H](CO)[C@@H](O)[C@H]3O)c(=O)n12; InChIKey OBCAXUIWCCSJPT-JPZHCBQBSA-N; MetaCyc CPD-15385
1,2,3-benzothiadiazole-7-carbothioic S-acid (cpd33557): formula C7H3N2OS2, charge -1, mass 196.241; SMILES O=C([S-])c1cccc2nnsc12; InChIKey CGIHPACLZJDCBQ-UHFFFAOYSA-M; synonyms 1,2,3-benzothiadiazole-7-carbothioic acid; acibenzolar; MetaCyc CPD-19221; reaction: H+ + Methanol + 1,2,3-benzothiadiazole-7-carbothioic S-acid => H2O + ASM (rxn57094)
(2S)-2,4-diaminopentanedioate (cpd33561): formula C5H10N2O4, charge 0, mass 162.145; SMILES [NH3+]C(C[C@H]([NH3+])C(=O)[O-])C(=O)[O-]; InChIKey LOPLXECQBMXEBQ-SCQFTWEKSA-N; synonyms 2,4-diaminoglutarate; alpha,gamma-diaminoglutarate; MetaCyc CPD-18972; reaction: 2-Oxoglutarate + (2S)-2,4-diaminopentanedioate <=> L-Glutamate + 4-amino-2-oxo-pentanedioate (rxn41303)
tunicamycin C1 (cpd33562): formula C39H64N4O16, charge 0, mass 844.952; SMILES CC(=O)N[C@H]1[C@@H](O[C@@H]2O[C@H](CC(O)[C@H]3O[C@@H](n4ccc(=O)[nH]c4=O)[C@H](O)[C@@H]3O)[C@H](O)[C@H](O)[C@H]2NC(=O)/C=C/CCCCCCCCCCC(C)C)O[C@H](CO)[C@@H](O)[C@@H]1O; InChIKey ZOCXUHJGZXXIGQ-KIBZIUJTSA-N; MetaCyc CPD-19373
(9Z,11E)-tetradeca-9,11-dien-1-yl acetate (cpd33563): formula C16H28O2, charge 0, mass 252.396; SMILES CC/C=C/C=C\CCCCCCCCOC(C)=O; InChIKey RFEQLTBBKNKGGJ-DEQVHDEQSA-N; MetaCyc CPD-17804; reaction: Acetyl-CoA + (9Z,11E)-tetradeca-9,11-dien-1-ol <=> CoA + (9Z,11E)-tetradeca-9,11-dien-1-yl acetate (rxn42081)
(5Z,9Z,12Z)-octadecatri-5,9,12-enoate (cpd33566): formula C18H29O2, charge -1, mass 277.426; SMILES CCCCC/C=C\C/C=C\CC/C=C\CCCC(=O)[O-]; InChIKey HXQHFNIKBKZGRP-URPRIDOGSA-M; synonyms (5Z,9Z,12Z)-octadecatri-5,9,12-enoic acid; pinolenate; pinolenic acid; MetaCyc CPD-14869